RNPS1
Organism: Homo sapiens
Identifier: Q15287
Protein name: RNA-binding protein with serine-rich domain 1

Regulation collected from pathway and interaction resources:
- CSNK2A1 (Casein kinase II subunit alpha) acts on RNPS1 [HINT, IntAct, PhosphoNetworks, PhosphoSite, SPIKE, iPTMnet, phosphoELM; PMID 17353931, 26496610, 33961781, 15684395, 17145710]
- Signalling regulators without a cited paper, each activates RNPS1: AAAS, CAMK4, NUP153, NUP155, NUP188, NUP205, NUP210, NUP214, NUP35, NUP42, NUP43, NUP50, NUP85, NUP88, NUP93, NUP98, POM121, RAE1, RANBP2, SEH1L, TPR [Wang]
- hsa-miR-6893-3p targets the mRNA of RNPS1 [miRTarBase; PMID 37705863]
- MALAT1 acts on RNPS1 [LncRNADisease; PMID 22355166]
- Phosphorylation at Ser53 by CSNK2A1 [KEA, PhosphoSite, phosphoELM; PMID 15684395]
- Binding partners, no direction known: ACIN1 [DIP, HINT, IntAct, Lit-BM-17; PMID 22388736, 33961781, 22365833]; AKAP17A [HINT, IntAct, SPIKE; PMID 17353931, 33961781, 17145710]; AP2A1 [HINT, IntAct, SPIKE; PMID 17353931, 33961781, 17145710]; CCNL1 [HINT, HuRI, IntAct; PMID 26496610, 32296183]; CCNL2 [HINT, IntAct, SPIKE; PMID 17353931, 33961781, 17145710]; CDK11A [BioGRID, HPRD, SPIKE; PMID 9580558, 16713569]; CLK3 [HINT, HuRI, IntAct; PMID 32707033, 33961781, 32296183]; CPSF2 [HINT, SPIKE; PMID 17353931, 26496610, 17145710]; CPSF6 [HINT, IntAct, SPIKE; PMID 17353931, 35271311, 17145710]; CSNK2A2 [HINT, IntAct, SPIKE; PMID 17353931, 33961781, 17145710]; DDX41 [HINT, SPIKE; PMID 17353931, 25920683, 17145710]; DHX38 [HINT, SPIKE; PMID 17353931, 33961781, 17145710]; DVL2 [HPRD, SPIKE; PMID 16189514, 16713569]; GPATCH8 [HINT, IntAct, Lit-BM-17, SPIKE; PMID 14729963, 17353931, 26496610, 33961781, 17145710]; HTRA2 [HINT, SPIKE; PMID 17353931, 31617661, 17145710]; LUC7L [HINT, IntAct, SPIKE; PMID 17353931, 33961781, 17145710]; LUC7L2 [HINT, IntAct, SPIKE; PMID 17353931, 33961781, 17145710]; LUC7L3 [HINT, Lit-BM-17, SPIKE; PMID 14729963, 17353931]; MAGOH [HINT, IntAct, SPIKE, Wang; PMID 17353931, 23084401, 33961781, 17145710]; MMTAG2 [HINT, IntAct; PMID 17353931, 33961781]; NFKBIL1 [HINT, IntAct, SPIKE; PMID 17353931, 33961781, 17145710]; NKAP [HINT, IntAct; PMID 17353931, 33961781]; NKAPD1 [HINT, HuRI, IntAct; PMID 33961781, 32296183]; NUDT21 [HINT, SPIKE; PMID 17353931, 26496610, 17145710]; PIP4K2B [HINT, IntAct, SPIKE; PMID 17353931, 33961781, 17145710]; PNN [BioGRID, DIP, HINT, HPRD, IntAct, Lit-BM-17, SPIKE; PMID 14517304, 22388736, 14729963, 17353931, 33961781, 16713569]; PPIG [HINT, IntAct, SPIKE; PMID 17353931, 33961781, 17145710]; PRP4K [HINT, IntAct; PMID 17353931, 33961781, 35271311]; PRPF40A [HINT, IntAct, SPIKE; PMID 17353931, 33961781, 17145710]; PRPF6 [HINT, IntAct, SPIKE; PMID 17353931, 26496610, 17145710]
- Binding partners, no direction known: PUF60 [HINT, SPIKE; PMID 17353931, 33961781]; RBM8A [HINT, Wang; PMID 11707413, 23084401, 35271311]; SART3 [HPRD, IntAct, Lit-BM-17, SPIKE; PMID 11477570, 27990632, 16713569]; SDCBP2 [HuRI, IntAct; PMID 31515488, 32296183]; SFSWAP [HINT, IntAct, SPIKE; PMID 17353931, 33961781, 17145710]; SNIP1 [HINT, IntAct, SPIKE; PMID 17353931, 33961781, 17145710]; SNRNP70 [HINT, IntAct, SPIKE; PMID 17353931, 26496610, 33961781, 17145710]; SNRPA [HINT, IntAct, SPIKE; PMID 17353931, 26496610, 35271311, 17145710]; SREK1 [HINT, IntAct, SPIKE; PMID 17353931, 33961781, 17145710]; SRPK1 [HINT, IntAct, Lit-BM-17, SPIKE; PMID 17353931, 23602568, 32707033, 33961781, 17145710]; SRPK2 [HINT, HuRI, IntAct, Lit-BM-17, SPIKE; PMID 17353931, 32707033, 33961781, 22365833, 32296183, 17145710]; SRRM1 [HINT, IntAct, SPIKE, Wang; PMID 17353931, 33961781, 16713569]; SRSF1 [HINT, IntAct, Lit-BM-17, SPIKE; PMID 17353931, 22365833, 17145710]; SRSF10 [HINT, HuRI, IntAct; PMID 33961781, 32296183]; SRSF11 [HINT, HPRD, IntAct, Lit-BM-17, SPIKE; PMID 14729963, 17353931, 33961781, 17145710]; SRSF4 [HINT, IntAct, Lit-BM-17, SPIKE; PMID 17353931, 33961781, 22365833, 17145710]; SRSF6 [HINT, HPRD, SPIKE; PMID 33961781, 16189514, 16713569]; SRSF7 [HINT, HuRI, IntAct, SPIKE; PMID 17353931, 33961781, 32296183]; THRAP3 [HINT, SPIKE; PMID 17353931, 20123736, 17145710]; TRA2A [HINT, HuRI, IntAct; PMID 33961781, 32296183]; TRA2B [HINT, HPRD, Lit-BM-17, SPIKE; PMID 14729963, 17353931, 17145710]; U2AF1 [HINT, Lit-BM-17, SPIKE; PMID 17353931, 22365833, 17145710]; U2AF2 [HINT, IntAct, SPIKE; PMID 17353931, 33961781, 17145710]; UBQLN4 [HPRD, SPIKE; PMID 16713569]; UPF3B [HINT, Wang; PMID 11546874, 16209946, 16601204]; WDR33 [HINT, IntAct, SPIKE; PMID 17353931, 33961781, 17145710]; YWHAG [DOMINO, HINT, HPRD, SPIKE; PMID 15324660, 17353931]; ZFP91 [HINT, SPIKE; PMID 17353931, 33961781, 17145710]

Intercellular roles and location: intracellular